Relations of Homo sapiens RUSC1-AS1 in Comparative Toxicogenomics Database, through Pathway Commons

RUSC1-AS1 is affected by BKM120 [PMID 36139627]; CH-223191 [PMID 29704546]; acrylamide [PMID 32763439]; cadmium sulfate [PMID 18654764]; cobalt dichloride [PMID 18654764, 19320972]; entinostat [PMID 27188386]; formaldehyde [PMID 20655997]; lead(II) chloride [PMID 18654764]; methylparaben [PMID 31745603]; paracetamol [PMID 21420995, 26690555]; sodium arsenite [PMID 29319823, 34032870]; sotorasib [PMID 36139627]; trametinib [PMID 36139627]; valproic acid [PMID 23179753, 27188386]; vorinostat [PMID 27188386].